Pathway figure: Sepsis-induced liver injury
Paper: Research status and advances in dexmedetomidine for sepsis-induced multiple organ dysfunction syndrome (Review). Ming-Wei Liu, et al. Int J Mol Med. 2025 Jun;55(6). PMC12045470, F5
Candidate Homo sapiens genes, from OCR of the figure and alias matching: GPX4, SOD1, TLR4

Caption: Mechanism of sepsis-induced liver injury. LPS regulate liver cell inflammation by modulating the MAPK/NF-κB and TLR4/NF-κB signaling pathways; regulate liver cell oxidative stress and ferroptosis by modulating the Nrf2/HO-1 signaling pathways; and LPS-induced inflammatory mediators can lead to endothelial cell damage, microcirculation disorders, adaptive pathway activity in liver cells, and exacerbated sepsis-induced liver injury. LPS, lipopolysaccharide; TLR4, Toll-like receptor 4; MyD88, myeloid differentiation factor 88; NLRP3, NOD-like receptor family pyrin domain containing 3; PI3K, phosphatidylinositol 3-kinase; Akt, protein kinase B; NOX4, NADPH oxidase 4; PPARγ, peroxisome proliferator-activated receptor gamma; ROS, reactive oxygen species; SOD, superoxide dismutase; GSH, glutathione; GPX4, glutathione peroxidase 4; NF-κB, nuclear factor-kappa B
